# (S)-2,3,4,5-Tetrahydropyridine-2-carboxylate <=> L-Pipecolate
KEGG reaction R08414

## Equation
(S)-2,3,4,5-Tetrahydropyridine-2-carboxylate <=> L-Pipecolate

## Compounds
  L-Pipecolate (C00408, C6H11NO2)
  (S)-2,3,4,5-Tetrahydropyridine-2-carboxylate (C00450, C6H9NO2)

## Substrate-product pairs
  L-Pipecolate / (S)-2,3,4,5-Tetrahydropyridine-2-carboxylate (RC00083)

## Pathways
  Lysine degradation (map00310)
  Tropane, piperidine and pyridine alkaloid biosynthesis (map00960)
  Metabolic pathways (map01100)
  Biosynthesis of secondary metabolites (map01110)
  Microbial metabolism in diverse environments (map01120)

## Modules
  Lysine degradation, bacteria, L-lysine => D-lysine => succinate (M00960)

## Orthologs
  L-pipecolate oxidase (amaA, K26065)

## Comment
  unclear reaction
  incomplete reaction
